Novel T Follicular Helper-like T-Cell Lymphoma Therapies: From Preclinical Evaluation to Clinical Reality
Novel T Follicular Helper-like T-Cell Lymphoma Therapies: From Preclinical Evaluation to Clinical Reality. Adrien Krug, et al. Cancers (Basel). 2022 May;14(10):2392. PMC9139536, F2

Canonical and non-canonical NF-κB pathways. Plck-GAPDH mice initially upregulate the canonical NF-κB pathways (left) in the CD4+ T cells before disease symptoms are evident. This activation persists for 18–24 months and induces an inflammatory environment. When the mice develop lymphoma, the tumoral CD4 Tfh cells upregulate the non-canonical NF-κB pathway (right). This was confirmed by the upregulation of NIK in Tfh lymphoma cells, which are accompanied by GC B cells in which NIK is also upregulated. Several inhibitors of the NF-κB pathways are indicated and might represent a new therapeutic option for AITL. Figure generated by Biorender.com.

Automatic matches of the figure's words to Homo sapiens gene names (unchecked): CHUK, IKBKB, IKBKG, IKBKE, TBK1, TNF, IRF6, IL1A, IL1B, RELA, SYT1, GORASP1, WNK1, REL, CD40, ARHGEF7, ASCC1, H3P40, MAP3K14, MAP4K4, PSMA1, PSMA2, PSMA3, PSMA4, PSMA5, PSMA6, PSMA7, PSMA8, PSMB1, PSMB10, PSMB2, PSMB3, PSMB4, PSMB5, PSMB6, PSMB7, PSMB8, PSMB9, PSMC1, PSMC2, PSMC3, PSMC4, PSMC5, PSMC6, PSMD1, PSMD10, PSMD11, PSMD12, PSMD13, PSMD14, PSMD2, PSMD3, PSMD4, PSMD5, PSMD6, PSMD7, PSMD8, PSMD9, PSME1, PSME2, PSME3, PSMF1, SEM1, USP5, CD40LG, TNFSF13B, LTBR, RELB, FKBP4, GTF2H4, NFKB2, PMPCB, PSIP1, H3P42, CUX1, OAS3, PMEL, SART3, TPX2, SND1, ASCC2
